Proposed mechanisms of anthocyanin’s effect on NVU dysfunction after ischemic stroke
Protective Effect of Anthocyanin on Neurovascular Unit in Cerebral Ischemia/Reperfusion Injury in Rats. Zihao Pan, et al. Front Neurosci. 2018;12:947. PMC6297832, FIGURE 6

Proposed mechanisms of anthocyanin’s effect on NVU dysfunction after ischemic stroke. Injury to the neurovascular unit results in either death or injury to endothelial cells, neurons, microglia etc. Following hypoxia and ischemia, reactive oxygen species (ROS) are generated and NF-κB are activated, which activates the NLRP3 inflammasome pathway, and triggers the expression of IL-1β. Anthocyanin ameliorates the ischemia-hypoxia-induced BBB disruption by down regulating the expression of MMP-9. Anthocyanin down-regulate the expression level of Bax/Bcl-2 and Bad/Bcl-xl, which ultimately inhibits the extrinsic and intrinsic apoptotic signaling pathways to block apoptosis.

Automatic matches of the figure's words to Homo sapiens gene names (unchecked): BAD, NLRP3, BAX
